Ectonucleoside triphosphate diphosphohydrolase 8 (ENTPD8, UniProt Q5MY95)

Organism: Homo sapiens
Cofactors: Calcium
EC: 3.6.1.5

Reactions catalysed
Guanosine triphosphate + Water => Guanosine diphosphate + Phosphate
IDP + Water => Inosinic acid + Phosphate
Inosine triphosphate + Water => IDP + Phosphate

Function
Canalicular ectonucleoside NTPDase responsible for the main hepatic NTPDase activity. Ectonucleoside NTPDases catalyze the hydrolysis of gamma- and beta-phosphate residues of nucleotides, playing a central role in concentration of extracellular nucleotides. Has activity toward ATP, ADP, UTP and UDP, but not toward AMP.